KRTAP24-1 (Homo sapiens): relations recorded in Comparative Toxicogenomics Database

KRTAP24-1 is affected by aflatoxin B1 [PMID 27153756]; benzo[a]pyrene [PMID 27901495]; bisphenol A [PMID 31601247].